Variant: SDHA deficiency
KEGG variant 6389v1, Homo sapiens
Type: Loss of function
Gene: SDHA  succinate dehydrogenase complex flavoprotein subunit A

[Variations]
mutations; OmimVar: 600857

[Networks]
Citrate cycle and pyruvate metabolism (nt06031)
Thermogenesis (nt06529)

[Diseases]
Mitochondrial complex II deficiency (H02005)

[References]
Alston CL et al. Recessive germline SDHA and SDHB mutations causing leukodystrophy and isolated mitochondrial complex II deficiency. J Med Genet 49:569-77 (2012) doi:10.1136/jmedgenet-2012-101146
